(1'S,5'S)-averufin biosynthesis

Source: MetaCyc pathway diagram

Identifier: PWY-5954

Processes:
1. 5 H+ + 7 malonyl-CoA + a hexanoyl-[acp] => 2 H2O + norsolorinate anthrone + 7 coenzyme A + 7 CO2 + acyl-carrier protein
   catalysed by: AflC
2. norsolorinate anthrone + O2 => norsolorinate + H2O
   catalysed by: HypC
3. H+ + norsolorinate + NADPH <=> NADP+ + (1'S)-averantin
   catalysed by: AflD
4. (1'S)-averantin + H+ + O2 + NADPH => H2O + NADP+ + (1'S,5'S)-hydroxyaverantin
   catalysed by: AvnA
5. (1'S,5'S)-hydroxyaverantin + NAD+ => 5'-oxoaverantin + NADH + H+
   catalysed by: AdhA
6. (1'S)-averantin + NADPH + H+ + O2 => H2O + NADP+ + (1'S,5'R)-hydroxyaverantin
   catalysed by: AvnA
7. (1'S,5'R)-hydroxyaverantin + NAD+ => H+ + NADH + 5'-oxoaverantin
   catalysed by: AdhA
8. H+ + 5'-oxoaverantin => H2O + (1'S,5'S)-averufin
   catalysed by: 5'-oxoaverantin cyclase
